Curated chemical-gene interactions, Comparative Toxicogenomics Database
Organism: Rattus norvegicus

Interactions in context:
- 2-(2-amino-3-methoxyphenyl)-4H-1-benzopyran-4-one affects the reaction [[gastrodin co-treated with the compound] affects the reaction [1-Methyl-4-phenylpyridinium affects the expression of CASP3 mRNA]] (PMID 33645131)
- 2-(4-morpholinyl)-8-phenyl-4H-1-benzopyran-4-one affects the reaction [[gastrodin co-treated with the compound] affects the reaction [1-Methyl-4-phenylpyridinium affects the expression of CASP3 mRNA]] (PMID 33645131)
- [gastrodin co-treated with the compound] affects the reaction [1-Methyl-4-phenylpyridinium affects the expression of CASP3 mRNA] (PMID 33645131)
- Lithium Chloride affects the reaction [[gastrodin co-treated with the compound] affects the reaction [1-Methyl-4-phenylpyridinium affects the expression of CASP3 mRNA]] (PMID 33645131)
- the compound inhibits the reaction [Amphetamine results in increased expression of GRIN2B mRNA] (PMID 20422365)
- the compound inhibits the reaction [Amphetamine results in increased expression of GRIN2B protein] (PMID 20422365)
- 2-(2-amino-3-methoxyphenyl)-4H-1-benzopyran-4-one affects the reaction [[gastrodin co-treated with the compound] affects the reaction [1-Methyl-4-phenylpyridinium affects the expression of HMOX1 protein]] (PMID 33645131)
- 2-(4-morpholinyl)-8-phenyl-4H-1-benzopyran-4-one affects the reaction [[gastrodin co-treated with the compound] affects the reaction [1-Methyl-4-phenylpyridinium affects the expression of HMOX1 protein]] (PMID 33645131)
- [gastrodin co-treated with the compound] affects the reaction [1-Methyl-4-phenylpyridinium affects the expression of HMOX1 protein] (PMID 33645131)
- Lithium Chloride affects the reaction [[gastrodin co-treated with the compound] affects the reaction [1-Methyl-4-phenylpyridinium affects the expression of HMOX1 protein]] (PMID 33645131)
- the compound inhibits the reaction [4-iodo-2,5-dimethoxyphenylisopropylamine results in increased expression of and results in increased secretion of IL1B protein] (PMID 31231976)
- the compound inhibits the reaction [4-iodo-2,5-dimethoxyphenylisopropylamine results in increased expression of and results in increased secretion of IL6 protein] (PMID 31231976)
- the compound inhibits the reaction [4-iodo-2,5-dimethoxyphenylisopropylamine results in increased phosphorylation of JAK2 protein] (PMID 31231976)
- the compound inhibits the reaction [4-iodo-2,5-dimethoxyphenylisopropylamine results in increased phosphorylation of NFKBIA protein] (PMID 31231976)
- 2-(2-amino-3-methoxyphenyl)-4H-1-benzopyran-4-one affects the reaction [[gastrodin co-treated with the compound] affects the reaction [1-Methyl-4-phenylpyridinium affects the expression of NQO1 protein]] (PMID 33645131)
- 2-(4-morpholinyl)-8-phenyl-4H-1-benzopyran-4-one affects the reaction [[gastrodin co-treated with the compound] affects the reaction [1-Methyl-4-phenylpyridinium affects the expression of NQO1 protein]] (PMID 33645131)
- [gastrodin co-treated with the compound] affects the reaction [1-Methyl-4-phenylpyridinium affects the expression of NQO1 protein] (PMID 33645131)
- Lithium Chloride affects the reaction [[gastrodin co-treated with the compound] affects the reaction [1-Methyl-4-phenylpyridinium affects the expression of NQO1 protein]] (PMID 33645131)
- the compound inhibits the reaction [4-iodo-2,5-dimethoxyphenylisopropylamine results in increased phosphorylation of RELA protein] (PMID 31231976)
- the compound inhibits the reaction [4-iodo-2,5-dimethoxyphenylisopropylamine results in increased phosphorylation of STAT3 protein] (PMID 31231976)
- the compound inhibits the reaction [4-iodo-2,5-dimethoxyphenylisopropylamine results in increased expression of and results in increased secretion of TNF protein] (PMID 31231976)

Effects on cell and tissue processes:
- 2-(2-amino-3-methoxyphenyl)-4H-1-benzopyran-4-one affects the reaction [[gastrodin co-treated with the compound] inhibits the reaction [1-Methyl-4-phenylpyridinium results in increased apoptotic process]], in PC12 Cells (PMID 33645131)
- 2-(4-morpholinyl)-8-phenyl-4H-1-benzopyran-4-one affects the reaction [[gastrodin co-treated with the compound] inhibits the reaction [1-Methyl-4-phenylpyridinium results in increased apoptotic process]], in PC12 Cells (PMID 33645131)
- [gastrodin co-treated with the compound] inhibits the reaction [1-Methyl-4-phenylpyridinium results in increased apoptotic process], in PC12 Cells (PMID 33645131)
- Lithium Chloride affects the reaction [[gastrodin co-treated with the compound] inhibits the reaction [1-Methyl-4-phenylpyridinium results in increased apoptotic process]], in PC12 Cells (PMID 33645131)
- the compound inhibits the reaction [4-iodo-2,5-dimethoxyphenylisopropylamine results in increased apoptotic process], in Corpus Striatum (PMID 31231976)
- [gastrodin co-treated with the compound] affects the reaction [1-Methyl-4-phenylpyridinium affects lipid catabolic process], in PC12 Cells (PMID 33645131)
- the compound inhibits the reaction [4-iodo-2,5-dimethoxyphenylisopropylamine results in increased locomotion involved in locomotory behavior] (PMID 31231976)
- the compound inhibits the reaction [4-iodo-2,5-dimethoxyphenylisopropylamine results in increased motor behavior], in Head (PMID 31231976)
- 2-(2-amino-3-methoxyphenyl)-4H-1-benzopyran-4-one affects the reaction [[gastrodin co-treated with the compound] inhibits the reaction [1-Methyl-4-phenylpyridinium results in increased negative regulation of mitotic cell cycle]], in PC12 Cells (PMID 33645131)
- 2-(4-morpholinyl)-8-phenyl-4H-1-benzopyran-4-one affects the reaction [[gastrodin co-treated with the compound] inhibits the reaction [1-Methyl-4-phenylpyridinium results in increased negative regulation of mitotic cell cycle]], in PC12 Cells (PMID 33645131)
- [gastrodin co-treated with the compound] inhibits the reaction [1-Methyl-4-phenylpyridinium results in increased negative regulation of mitotic cell cycle], in PC12 Cells (PMID 33645131)
- Lithium Chloride affects the reaction [[gastrodin co-treated with the compound] inhibits the reaction [1-Methyl-4-phenylpyridinium results in increased negative regulation of mitotic cell cycle]], in PC12 Cells (PMID 33645131)

Compound: rhyncophylline (MeSH C052714)
